Relations of Homo sapiens PPP1R26-AS1 in Comparative Toxicogenomics Database, through Pathway Commons

PPP1R26-AS1 is affected by 2,2',5,5'-tetrachlorobiphenyl [PMID 36804509]; benzo[e]pyrene [PMID 30157460]; methapyrilene [PMID 30157460]; methotrexate [PMID 24449571]; nickel atom [PMID 24768652, 25583101]; rotenone [PMID 29955902]; valproic acid [PMID 25979313, 28001369].